Phosphatidylglycerol (1-(9Z)-octadecenoyl,2-hexadecanoyl, 18:1(9Z)/16:0) (cpd30487) in ModelSEED biochemistry

Formed in:
- H2O [inside] + ATP [inside] + Phosphatidylglycerol (1-(9Z)-octadecenoyl,2-hexadecanoyl, 18:1(9Z)/16:0) [inside] => ADP [inside] + Phosphate [inside] + H+ [inside] + Phosphatidylglycerol (1-(9Z)-octadecenoyl,2-hexadecanoyl, 18:1(9Z)/16:0) [outside] (rxn34443)
- H2O + Phosphatidylglycerophosphate (1-(9Z)-octadecenoyl,2-hexadecanoyl, 18:1(9Z)/16:0) <=> Phosphate + 2 H+ + Phosphatidylglycerol (1-(9Z)-octadecenoyl,2-hexadecanoyl, 18:1(9Z)/16:0) (rxn35175)
Consumed in:
- 4 NADPH + O2 + Oxidizedferredoxin + Phosphatidylglycerol (1-(9Z)-octadecenoyl,2-hexadecanoyl, 18:1(9Z)/16:0) <=> 2 H2O + 4 NADP + Reducedferredoxin + Phosphatidylglycerol (1-(9Z)-octadecenoyl,2-(3E)-hexadecenoyl, 18:1(9Z)/16:1(3E)) (rxn35170)
- 4 NADPH + O2 + Oxidizedferredoxin + Phosphatidylglycerol (1-(9Z)-octadecenoyl,2-hexadecanoyl, 18:1(9Z)/16:0) <=> 2 H2O + 4 NADP + Reducedferredoxin + Phosphatidylglycerol (1-(9Z,12Z)-octadecadienoyl,2-hexadecanoyl, 18:2(9Z,12Z)/16:0) (rxn35182)